Drug: Eprenetapopt (USAN)
KEGG drug D12192

## Properties
  Formula: C10H17NO3
  Exact mass: 199.1208
  Mol weight: 199.25

## Efficacy
  Antineoplastic, Hypomethylating agent

## Cross-references
  CAS: 5291-32-7
  PubChem: 497620605
